# GATOR2 complex

Organism: Homo sapiens
Source: CORUM
Cell line: HEK-293T cells
Purification: coimmunoprecipitation
Reference: PMID 23723238

Inhibition of GATOR2 subunits suppresses mTORC1 signaling. GATOR2 is an inhibitor of an inhibitor (GATOR1) of the amino acid–sensing branch of the TORC1 pathway.

Subunits (5):
- WDR59 (WD repeat domain 59): GATOR2 complex protein WDR59
- SEC13 (SEC13 homolog, nuclear pore and COPII component): Protein SEC13 homolog
- MIOS (meiosis regulator for oocyte development): GATOR2 complex protein MIOS
- SEH1L (SEH1 like nucleoporin): Nucleoporin SEH1
- WDR24 (WD repeat domain 24): GATOR2 complex protein WDR24

Functions: regulation of TORC1 signaling
